MTR (Homo sapiens): relations recorded in PathBank
Pathway Commons derived these pairs by rule from the database's reactions. Any PMIDs belong to those reactions, and may not test the pair.

MTR catalyses a step that precedes the step catalysed by ATIC [PMID 8968736, 9013615, 9378707, 11948179, 14966129].